nitric oxide(out) = nitric oxide(in)
Rhea reaction RHEA:74895

Left side:
- nitric oxide (outside): CHEBI:16480; formula NO, charge 0; SMILES [N]=O
Right side:
- nitric oxide (inside): CHEBI:16480; formula NO, charge 0; SMILES [N]=O
Reaction SMILES (left to right): [N]=O>>[N]=O
Status: approved, transport across a membrane, chemically balanced.
Cross-references: Reactome R-HSA-1222662.2; Reactome R-HSA-1222686.3

Enzymes curated in Swiss-Prot (9 proteins, 9 organisms):
- Laccaria bicolor (Bicoloured deceiver) (Laccaria laccata var. bicolor): AQP1, Aquaporin-1 (I1Z8E5; experimental; PMID:25857333)
- Bos taurus (Bovine): AQP1, Aquaporin-1 (P47865; by similarity)
- Canis lupus familiaris (Dog) (Canis familiaris): AQP1, Aquaporin-1 (Q9N2J4; by similarity)
- Homo sapiens (Human): AQP1, Aquaporin-1 (P29972; curator inference; PMID:16682607)
- Mus musculus (Mouse): Aqp1, Aquaporin-1 (Q02013; by similarity)
- Ovis aries (Sheep): AQP1, Aquaporin-1 (P56401; by similarity)
- Pongo abelii (Sumatran orangutan) (Pongo pygmaeus abelii): AQP1, Aquaporin-1 (Q5R819; by similarity)
- Rattus norvegicus (Rat): Aqp1, Aquaporin-1 (P29975; by similarity)
- Sus scrofa (Pig): AQP1, Aquaporin-1 (Q6PQZ1; by similarity)

Literature: PMID:25857333, PMID:16682607
